MNXR197776: dTDP-4-amino-4,6-dideoxy-D-galactose:2-oxoglutarate aminotransferase

Reaction: dTDP-4-dehydro-6-deoxy-alpha-D-glucose (MNXM1363974) + L-glutamate (MNXM741173) = dTDP-4-amino-4,6-dideoxy-alpha-D-galactose (MNXM1364392) + 2-oxoglutarate (MNXM1368744)
Mass and charge balanced.
Compounds:
- dTDP-4-dehydro-6-deoxy-alpha-D-glucose (MNXM1363974; chebi:57649), C16H22N2O15P2, charge -2, SMILES CC1=CN([C@H]2C[C@H](O)[C@@H](COP(=O)([O-])OP(=O)([O-])O[C@H]3O[C@H](C)C(=O)[C@H](O)[C@H]3O)O2)C(=O)NC1=O
- L-glutamate (MNXM741173; chebi:29985), C5H8NO4, charge -1, SMILES [NH3+][C@@H](CCC(=O)[O-])C(=O)[O-]
- dTDP-4-amino-4,6-dideoxy-alpha-D-galactose (MNXM1364392; chebi:68492), C16H26N3O14P2, charge -1, SMILES CC1=CN([C@H]2C[C@H](O)[C@@H](COP(=O)([O-])OP(=O)([O-])O[C@H]3O[C@H](C)[C@H]([NH3+])[C@H](O)[C@H]3O)O2)C(=O)NC1=O
- 2-oxoglutarate (MNXM1368744; chebi:16810), C5H4O5, charge -2, SMILES O=C([O-])CCC(=O)C(=O)[O-]
EC numbers: 2.6.1.-; 2.6.1.33 (dTDP-4-amino-4,6-dideoxy-D-glucose transaminase); 2.6.1.59 (dTDP-4-amino-4,6-dideoxygalactose transaminase)

The same reaction in each source database:
- KEGG R04438 (dTDP-4-amino-4,6-dideoxy-D-galactose:2-oxoglutarate aminotransferase): dTDP-4-amino-4,6-dideoxy-D-galactose + 2-Oxoglutarate <=> dTDP-4-oxo-6-deoxy-D-glucose + L-Glutamate
- MetaCyc RFFTRANS-RXN: dTDP-4-amino-4,6-dideoxy-alpha-D-galactose + 2-oxoglutarate <=> dTDP-4-dehydro-6-deoxy-alpha-D-glucopyranose + L-glutamate
- Rhea 10368: dTDP-4-amino-4,6-dideoxy-alpha-D-galactose + 2-oxoglutarate = dTDP-4-dehydro-6-deoxy-alpha-D-glucose + L-glutamate
- ModelSEED rxn03066 (dTDP-4-amino-4,6-dideoxy-D-galactose:2-oxoglutarate aminotransferase; R04438; dTDP-4-amino-4,6-dideoxy-D-glucose transaminase): 2-Oxoglutarate + dTDP-4-amino-4,6-dideoxy-D-galactose = L-Glutamate + dTDP-4-oxo-6-deoxy-D-glucose
